WAC-AS1 (Homo sapiens): relations recorded in Comparative Toxicogenomics Database

WAC-AS1 is affected by acrylamide [PMID 32763439]; aristolochic acid A [PMID 33212167]; fipronil [PMID 28991164]; sodium dodecyl sulfate [PMID 31734321].